Organism: Homo sapiens
Source: DisGeNet, disease

Members (114):
- ABL1, ACE, APC, APOA1, APOE, ARID1A, AZGP1, BCL2, BIRC5, CA1, CA2, CASP8, CCN2, CCND1, CDKN1C, CDKN2A, CEACAM1, CKB, CTNNB1, CXCL8, CYP19A1, CYP26A1, CYP2A6, CYP2E1, CYP7B1, DAPK1, DDR1, DNMT1, EEF2, EFEMP1, EGF, EGFR, ENO1, ERBB2, ESR1, ESR2, FAT4, FGF9, GAGE1, GAST, GHRL, GKN1, GMPR2, GPX3, GRB7, HOXA10, HRH4, HSPA8, HSPD1, ID3
- IFNA13, IL1B, KCNQ1, KDR, KMT2A, KMT2C, KRAS, KRT20, KRT8, MET, MKI67, MMP14, MPP1, MSLN, MTOR, MUC2, MYC, NCOA3, NFKB1, NOS3, NPPA, NR1I2, OGG1, PAWR, PCNA, PGAM1, PGR, PHB1, PIK3CA, PLAU, PLCE1, PPARG, PRKD1, PRL, PTEN, PTGER1, PTGS2, PTPN11, PYCARD, RAMP2, RARB, RASSF1, ROBO1, RUNX3, SELENBP1, SERPINA1, SMARCC1, SOD2, SPP1, STAT3
- STAT5A, STK11, SYCP1, TCF7L2, TGFB1, TNF, TNFRSF10A, TP53, TP63, TPM3, TYRP1, UGT2B17, VEGFA, VTI1A

Category: Adenocarcinoma, Tubular